LBX2 (ladybird homeobox 2)
Homo sapiens, CollecTRI2

Regulator class: DNA-binding transcription factor
Content: signed links from curated resources and from text mining of abstracts (ExTRI2); counts in brackets are statements of an increase or a decrease

Repressed targets (1):
- S100A11 (S100 calcium binding protein A11): ExTRI2; PMID 34080639
